EC 2.3.1.278: mycolipenoyl-CoA--2-(long-chain-fatty acyl)-trehalose mycolipenoyltransferase

Reaction catalysed:
- a mycolipenoyl-CoA + a 2-O-(long-chain fatty acyl)-alpha,alpha-trehalose = a 2-O-(long-chain fatty acyl)-3-O-mycolipenoyl-trehalose + CoA
Comments:
- The enzyme, characterized from the bacterium Mycobacterium tuberculosis, participates in the biosynthesis of polyacyltrehalose (PAT), a pentaacylated, trehalose-based glycolipid found in the cell wall of pathogenic strains.
- The enzyme catalyzes two successive activities - it first transfers an acyl (often palmitoyl) group to position 2 (see EC 2.3.1.279), followed by the transfer of a mycolipenyl group to position 3.
Class: Transferases (EC 2.-.-.-) > Acyltransferases (EC 2.3.-.-) > Transferring groups other than amino-acyl groups (EC 2.3.1.-)
Rhea reactions: a mycolipenoyl-CoA + a 2-O-(long-chain fatty acyl)-alpha,alpha-trehalose = a 2-O-(long-chain fatty acyl)-3-O-mycolipenoyl-trehalose + CoA (RHEA:38459)

Swiss-Prot proteins (2 in 2 organisms):
- Mycobacterium tuberculosis (strain ATCC 25618 / H37Rv): papA3 (P9WIK5)
- Mycobacterium tuberculosis (strain CDC 1551 / Oshkosh): papA3 (P9WIK4)
